MNXR153859: 2 hydroxy 3 methylbutanoate dehydrogenase

Reaction: 2 hydroxy 3 methyl butanoate (MNXM1091697) + NAD(+) (MNXM8) = NADH (MNXM10) + 3-methyl-2-oxobutanoate (MNXM732866)
Not balanced or not checked.
Compounds:
- 2 hydroxy 3 methyl butanoate (MNXM1091697; biggM:2h3mb)
- NAD(+) (MNXM8; chebi:57540), C21H26N7O14P2, charge -1, SMILES NC(=O)C1=CC=C[N+]([C@@H]2O[C@H](COP(=O)([O-])OP(=O)([O-])OC[C@H]3O[C@@H](N4C=NC5=C4N=CN=C5N)[C@H](O)[C@@H]3O)[C@@H](O)[C@H]2O)=C1
- NADH (MNXM10; chebi:57945), C21H27N7O14P2, charge -2, SMILES NC(=O)C1=CN([C@@H]2O[C@H](COP(=O)([O-])OP(=O)([O-])OC[C@H]3O[C@@H](N4C=NC5=C4N=CN=C5N)[C@H](O)[C@@H]3O)[C@@H](O)[C@H]2O)C=CC1
- 3-methyl-2-oxobutanoate (MNXM732866; chebi:11851), C5H7O3, charge -1, SMILES CC(C)C(=O)C(=O)[O-]

The same reaction in each source database:
- BiGG 2H3MBDH (2 hydroxy 3 methylbutanoate dehydrogenase): Nicotinamide adenine dinucleotide + 2 hydroxy 3 methyl butanoate = 3-Methyl-2-oxobutanoate + H+ + Nicotinamide adenine dinucleotide - reduced
